A compound

Properties
* Formula: C10H14N2O2
* Exact mass: 194.1055
* Mol weight: 194.23

Reactions
* (S)-6-Hydroxynicotine + H2O + Oxygen <=> this compound + Hydrogen peroxide (R03202, EC 1.5.3.5)
* (R)-6-Hydroxynicotine + H2O + Oxygen <=> this compound + Hydrogen peroxide (R07170, EC 1.5.3.6)
* this compound + Acceptor + H2O <=> 2,6-Dihydroxypseudooxynicotine + Reduced acceptor (R07514, EC 1.5.99.14)
* this compound + 2 H2O <=> 6-Hydroxy-3-succinoylpyridine + Methylamine (R09471)
* 5-(N-Methyl-4,5-dihydro-1H-pyrrol-2-yl)pyridin-2-ol + H2O <=> this compound (R11049, EC 1.5.3.5, 1.5.3.6)

Pathways
* Nicotinate and nicotinamide metabolism (map00760)
* Metabolic pathways (map01100)
* Microbial metabolism in diverse environments (map01120)

Modules
* Nicotine degradation, pyridine pathway, nicotine => 2,6-dihydroxypyridine/succinate semialdehyde (M00810)

Name of this compound: 6-Hydroxypseudooxynicotine
KEGG compound C01297
Also called: 1-(6-Hydroxypyridin-3-yl)-4-(methylamino)butan-1-one

Cross-references
* PubChem: 4515
* ChEBI: 37754
* PDB-CCD: HNM[PDBj]
* J-GLOBAL: J1.264.110I
